Pathway figure: Pathways of iron and oxygen homeostasis
Paper: The interplay between iron and oxygen homeostasis with a particular focus on the heart. Samira Lakhal-Littleton, et al. J Appl Physiol (1985). 2017 Oct 1;123(4):967-973. PMC5668453, F2

Caption: Pathways of iron and oxygen homeostasis. Iron-response proteins (IRPs) orchestrate cellular responses to intracellular iron levels. The hypoxia-inducible factor (HIF) pathway orchestrates cellular responses to oxygen levels. Hypoxia inhibits the degradation of IRP2 and upregulates the expression of the HIF-target genes, transferrin receptor 1(TfR1) and divalent metal transporter 1 (DMT1), which encode proteins of iron uptake. Reduced intracellular iron induces the HIF pathway by inhibiting the HIF prolyl hydroxylase enzymes (PHDs). In addition, HIF2α is subject to translational repression by IRP1 in response to iron deficiency. HIF2α controls the transcription of erythropoietin (EPO) in response to hypoxia. In turn, EPO induces erythroferrone (ERFE) production in the bone marrow, which inhibits hepcidin expression in the liver. Hepcidin targets the iron-export protein ferroportin (FPN) in the gut. As well as being regulated by IRPs and hepcidin, FPN in gut enterocytes is upregulated HIF2α in response to hypoxia. Responses shown in the gray box are ubiquitous to all cell types. Responses shown in yellow boxes are organ specific and relate to systemic iron homeostasis.
